# N-acetyldiaminopimelate deacetylase
KEGG ortholog K05823
Symbol: dapL
EC: 3.5.1.47

## Reactions catalysed
* N6-Acetyl-LL-2,6-diaminoheptanedioate + H2O <=> Acetate + LL-2,6-Diaminoheptanedioate (R02733)

## Pathways
* Lysine biosynthesis (map00300)
* Metabolic pathways (map01100)
* Biosynthesis of secondary metabolites (map01110)
* Biosynthesis of amino acids (map01230)

## Modules
* Lysine biosynthesis, acetyl-DAP pathway, aspartate => lysine (M00525)

## Functional classification
* KEGG Orthology (KO) > Brite Hierarchies > Protein families: metabolism > Peptidases and inhibitors
* Enzymes > 3. Hydrolases > 3.5  Acting on carbon-nitrogen bonds, other than peptide bonds > 3.5.1  In linear amides > 3.5.1.47  N-acetyldiaminopimelate deacetylase
* Peptidases and inhibitors > Metallo peptidases > Family M20

## Genes in model organisms
* Bacillus subtilis subsp. subtilis 168: dapL

## Cross-references
* COG: COG1473
* GO: 0050118

## References
* Weinberger S and Gilvarg C. Bacterial distribution of the use of succinyl and acetyl blocking groups in diaminopimelic acid biosynthesis. J Bacteriol 101:323-4 (1970) PMID:5411754
